AK2 (Homo sapiens): relations recorded in Comparative Toxicogenomics Database
Pathway Commons computed the links between genes from records about chemicals. Many just mean that two genes share a chemical or a treatment in the cited papers.

AK2 has its expression controlled by NOG [PMID 27188386].
AK2 has its state changed by AQP7 [PMID 11972053, 32406909]; AQP9 [PMID 11972053, 19341753, 32406909]; AS3MT [PMID 28537708, 32406909]; CTSL [PMID 23968587, 32406909]; GSTO1 [PMID 16930657, 32406909]; OGA; PNP [PMID 12928150, 19248796, 32406909]; SLCO1B1 [PMID 16479312, 32406909].
AK2 is affected by 4,4'-sulfonyldiphenol [PMID 31945527]; 5-aza-2'-deoxycytidine [PMID 23300844]; Bisphenol B [PMID 34186270]; CD437 [PMID 12958071]; Copper [PMID 20971185]; FR900359 [PMID 37730182]; Resveratrol [PMID 23557933]; Selenium [PMID 19244175]; T-2 toxin [PMID 31863870]; acrylamide [PMID 32763439]; aristolochic acid A [PMID 33212167]; arsenite(3-) [PMID 32406909]; benzo[a]pyrene [PMID 21632981, 27901495]; bisphenol A [PMID 29275510, 32145629, 33296240, 33376534, 34947998, 37567409]; bisphenol F [PMID 34186270]; butanal [PMID 26079696]; cisplatin [PMID 23300844]; cobalt dichloride [PMID 19376846]; copper(II) sulfate [PMID 19549813]; cyclosporin A [PMID 20106945, 25562108]; diallyl trisulfide [PMID 16344271]; dorsomorphin [PMID 27188386]; doxorubicin [PMID 29803840]; enzyme inhibitor [PMID 23301498]; ethyl methanesulfonate [PMID 23649840].
AK2 is affected by formaldehyde [PMID 23649840]; genistein [PMID 22228119]; ivermectin [PMID 32959892]; methyl methanesulfonate [PMID 23649840]; methylmercury chloride [PMID 28001369]; nickel atom [PMID 24768652, 25583101]; ochratoxin A [PMID 22124623]; ozone [PMID 35430440]; paracetamol [PMID 21420995, 25704631]; piroxicam [PMID 21858171]; sodium arsenite [PMID 21281968]; tert-butyl hydroperoxide [PMID 15336504]; thapsigargin [PMID 22378314]; trichostatin A [PMID 15901671, 26272509, 27188386]; tunicamycin [PMID 22378314]; valproic acid [PMID 15901671, 23179753, 24383497, 25979313, 26272509, 27188386].
AK2 is in a complex with G3BP1.